Coenzyme A biosynthesis in Beijerinckia indica subsp. indica (strain ATCC 9039 / DSM 1715 / NCIMB 8712)

Class: Cofactor biosynthesis

Sub-pathway: CoA from (R)-pantothenate
Step 4 of 5: Phosphopantetheine adenylyltransferase, gene coaD (Bind_2344), UniProt B2IHR4, EC 2.7.7.3
  (R)-4'-phosphopantetheine + ATP + H(+) = 3'-dephospho-CoA + diphosphate [RHEA:19801]
  Cofactors: Mg(2+)
  Location: Cytoplasm
  Function: Reversibly transfers an adenylyl group from ATP to 4'-phosphopantetheine, yielding dephospho-CoA (dPCoA) and pyrophosphate.
  Evidence for the pathway: by sequence model
